Organism: Homo sapiens
Category: Metabolite Pathway / Drug Action

## Summary
Etoricoxib (also named as Arcoxia) is a COX-2 selective inhibitor. It can be used to treat fever, pain, swelling, inflammation, and platelet aggregation. Etoricoxib can block prostaglandin synthesis by the action of inhibition of prostaglandin G/H synthase 1 and 2. Prostaglandin G/H synthase 1 and 2 catalyze the arachidonic acid to prostaglandin G2, and also catalyze prostaglandin G2 to prostaglandin H2 in the metabolism pathway.

## Reactions and transport
1. PC(14:0/20:4(5Z,8Z,11Z,14Z)) + Water <=> LysoPC(14:0/0:0) + Arachidonic acid; catalyst: Cytosolic phospholipase A2 beta (PLA2G4B); EC 3.1.1.4; in Cytoplasm
2. Arachidonic acid + Oxygen + NADPH => Water + NADP + 20-Hydroxyeicosatetraenoic acid; catalyst: Leukotriene-B(4) omega-hydroxylase 2 (CYP4F3); in Endoplasmic Reticulum
3. Oxygen + Arachidonic acid => 12(S)-HPETE; catalyst: Arachidonate 12-lipoxygenase, 12S-type (ALOX12); in Cytoplasm
4. 12(S)-HPETE => 12(S)-HETE; spontaneous; in Endoplasmic Reticulum
5. 12(S)-HPETE => 12-KETE; spontaneous; in Endoplasmic Reticulum
6. Oxygen + Arachidonic acid => 15(S)-HPETE; catalyst: Arachidonate 15-lipoxygenase (ALOX15); in Cytoplasm
7. 15(S)-HPETE => 5,6-Epoxytetraene; spontaneous; in Endoplasmic Reticulum
8. 5,6-Epoxytetraene => Leukotriene A4; spontaneous; in Endoplasmic Reticulum
9. Water + Leukotriene A4 => Leukotriene B4; catalyst: Leukotriene A-4 hydrolase (LTA4H); EC 3.3.2.6; in Cytoplasm
10. Oxygen + NADPH + Leukotriene B4 => Water + 20-Hydroxy-leukotriene B4 + NADP; catalyst: Leukotriene-B(4) omega-hydroxylase 1 (CYP4F2); in Endoplasmic Reticulum Membrane
11. 20-Hydroxy-leukotriene B4 => 20-Carboxy-leukotriene B4; spontaneous; in Endoplasmic Reticulum
12. Leukotriene B4 => 12-Keto-leukotriene B4; spontaneous; in Endoplasmic Reticulum Membrane
13. Leukotriene A4 + Glutathione => Leukotriene C4; catalyst: Leukotriene C4 synthase (LTC4S); EC 4.4.1.20; in Endoplasmic Reticulum Membrane
14. Water + Leukotriene C4 => Leukotriene D4 + L-Glutamic acid; catalyst: Gamma-glutamyltranspeptidase 1 (GGT1); in Cytoplasm
15. 15(S)-HPETE + 2 Glutathione => Water + Oxidized glutathione + 15(S)-HETE; catalyst: Glutathione peroxidase 1 (GPX1); EC 1.11.1.9; in Cytoplasm
16. 15(S)-HPETE + Oxygen => Water + 15H-11,12-EETA; catalyst: Cytochrome P450 2C8 (CYP2C8); EC 1.14.14.1; in Endoplasmic Reticulum Membrane
17. Oxygen + 15H-11,12-EETA => Water + 11,12,15-THETA; catalyst: Cytochrome P450 2C8 (CYP2C8); EC 1.14.14.1; in Endoplasmic Reticulum Membrane
18. 15(S)-HPETE + Oxygen => Water + 11H-14,15-EETA; catalyst: Cytochrome P450 2C8 (CYP2C8); EC 1.14.14.1; in Endoplasmic Reticulum Membrane
19. Oxygen + 11H-14,15-EETA => Water + 11,14,15-THETA; catalyst: Cytochrome P450 2C8 (CYP2C8); EC 1.14.14.1; in Endoplasmic Reticulum Membrane
20. Oxygen + Arachidonic acid => 8(S)-HPETE; catalyst: Arachidonate 15-lipoxygenase B (ALOX15B); in Cytoplasm
21. 8(S)-HPETE => 8-HETE; spontaneous; in Endoplasmic Reticulum
22. Arachidonic acid + Oxygen => Water + 20-Hydroxyeicosatetraenoic acid; catalyst: Cytochrome P450 4F8 (CYP4F8) in Endoplasmic Reticulum, Cytochrome P450 2U1 (CYP2U1), Cytochrome P450 4A11 (CYP4A11); EC 1.14.15.3; in Endoplasmic Reticulum Membrane
23. Arachidonic acid => 8-Isoprostane; spontaneous; in Endoplasmic Reticulum
24. 8-Isoprostane => 2,3-Dinor-8iso prostaglandin F1α; spontaneous; in Endoplasmic Reticulum
25. 8-Isoprostane => 2,3-Dinor-8iso prostaglandin F2α; spontaneous; in Endoplasmic Reticulum
26. Oxygen + Arachidonic acid => Water + 5,6-Epoxy-8,11,14-eicosatrienoic acid; catalyst: Cytochrome P450 2B6 (CYP2B6); EC 1.14.13.-; in Endoplasmic Reticulum Membrane
27. Water + 5,6-Epoxy-8,11,14-eicosatrienoic acid => 5,6-DHET; catalyst: Epoxide hydratase 2 (EPHX2); in Cytoplasm
28. Oxygen + Arachidonic acid => Water + 8,9-Epoxyeicosatrienoic acid; catalyst: Cytochrome P450 2B6 (CYP2B6); EC 1.14.13.-; in Endoplasmic Reticulum Membrane
29. Water + 8,9-Epoxyeicosatrienoic acid => 8,9-DiHETrE; catalyst: Epoxide hydratase 2 (EPHX2); in Cytoplasm
30. Oxygen + Arachidonic acid => Water + 5-HPETE; catalyst: Arachidonate 5-lipoxygenase (ALOX5); EC 1.13.11.34; in Cytoplasm
31. 5-HPETE + 2 Glutathione => 5-HETE + Water + Oxidized glutathione; catalyst: Glutathione peroxidase 1 (GPX1); EC 1.11.1.9; in Cytoplasm
32. 5-HETE => 5-KETE; spontaneous; in Endoplasmic Reticulum
33. Oxygen + 5-HPETE => Water + Leukotriene A4; catalyst: Arachidonate 5-lipoxygenase (ALOX5); EC 1.13.11.34; in Cytoplasm
34. Oxygen + Arachidonic acid => 19(S)-HETE + Water; catalyst: Cytochrome P450 2U1 (CYP2U1), Cytochrome P450 2J2 (CYP2J2), Cytochrome P450 2E1 (CYP2E1); in Endoplasmic Reticulum Membrane
35. Oxygen + Arachidonic acid => 12(R)-HPETE; catalyst: Arachidonate 12-lipoxygenase, 12R-type (ALOX12B); EC 1.13.11.-; in Endoplasmic Reticulum Membrane
36. 12(R)-HPETE => 12(R)-HETE; spontaneous; in Endoplasmic Reticulum
37. Oxygen + Arachidonic acid => Water + 11,12-Epoxyeicosatrienoic acid; catalyst: Cytochrome P450 2B6 (CYP2B6); EC 1.14.13.-; in Endoplasmic Reticulum Membrane
38. 11,12-Epoxyeicosatrienoic acid + Water => 11,12-DiHETrE; catalyst: Epoxide hydratase 2 (EPHX2); in Cytoplasm
39. Oxygen + Arachidonic acid => Water + 16(R)-HETE; catalyst: Cytochrome P450 2C8 (CYP2C8); EC 1.14.14.1; in Endoplasmic Reticulum Membrane
40. Oxygen + Arachidonic acid => Water + 14,15-Epoxy-5,8,11-eicosatrienoic acid; catalyst: Cytochrome P450 2B6 (CYP2B6); EC 1.14.13.-; in Endoplasmic Reticulum Membrane
41. 14,15-Epoxy-5,8,11-eicosatrienoic acid + Water => 14,15-DiHETrE; catalyst: Epoxide hydratase 2 (EPHX2); in Cytoplasm
42. 2 Oxygen + Arachidonic acid => Prostaglandin G2; catalyst: Prostaglandin G/H synthase 2 (PTGS2), Prostaglandin G/H synthase 1 (PTGS1); EC 1.14.99.1; in Endoplasmic Reticulum Membrane
43. Prostaglandin G2 => Water + Prostaglandin H2; catalyst: Prostaglandin G/H synthase 2 (PTGS2), Prostaglandin G/H synthase 1 (PTGS1); EC 1.14.99.1; in Endoplasmic Reticulum Membrane
44. Prostaglandin H2 => Thromboxane A2; catalyst: Thromboxane-A synthase (TBXAS1); EC 5.3.99.5; in Endoplasmic Reticulum Membrane
45. Thromboxane A2 => Thromboxane B2; spontaneous; in Endoplasmic Reticulum
46. Thromboxane B2 => 11-Dehydro-thromboxane B2; spontaneous; in Endoplasmic Reticulum
47. Prostaglandin H2 => Prostaglandin I2; catalyst: Prostacyclin synthase (PTGIS); EC 5.3.99.4; in Endoplasmic Reticulum Membrane
48. Prostaglandin I2 => 6-Keto-prostaglandin F1a; spontaneous; in Endoplasmic Reticulum
49. 6-Keto-prostaglandin F1a => 6-Ketoprostaglandin E1; spontaneous; in Endoplasmic Reticulum
50. Prostaglandin H2 => Prostaglandin E2; catalyst: Prostaglandin E synthase (PTGES); EC 5.3.99.3; in Endoplasmic Reticulum Membrane
51. Prostaglandin E2 + NADPH => Prostaglandin F2a + NADP; catalyst: Carbonyl reductase [NADPH] 1 (CBR1); in Cytoplasm
52. Prostaglandin E2 => Prostaglandin A2; spontaneous; in Endoplasmic Reticulum
53. Prostaglandin A2 => Prostaglandin-c2; spontaneous; in Endoplasmic Reticulum
54. Prostaglandin-c2 => Prostaglandin B2; spontaneous; in Endoplasmic Reticulum
55. Prostaglandin H2 => Prostaglandin D2; catalyst: Prostaglandin-H2 D-isomerase (PTGDS); EC 5.3.99.2; in Cytoplasm
56. Prostaglandin D2 => Prostaglandin J2; spontaneous; in Endoplasmic Reticulum
57. Prostaglandin J2 => δ-12-Prostaglandin J2; spontaneous; in Endoplasmic Reticulum
58. δ-12-Prostaglandin J2 => 15-Deoxy-d-12,14-PGJ2; spontaneous; in Endoplasmic Reticulum
59. Prostaglandin D2 + NADPH => 11-Epi-PGF2a + NADP; catalyst: Aldo-keto reductase family 1 member C3 (AKR1C3); in Cytoplasm
60. Prostaglandin H2 => Prostaglandin F2a; catalyst: Prostamide/prostaglandin F synthase (PRXL2B); EC 1.11.1.20; in Cytoplasm

## Regulation
Inhibition (-): Prostaglandin G/H synthase 2 (PTGS2) [Endoplasmic Reticulum]; Etoricoxib inhibition of Prostaglandin G/H synthase 2; Etoricoxib [Cytosol]

## Linked pathways
Etoricoxib inhibition of Prostaglandin G/H synthase 2

## Proteins
Cytochrome P450 4A11 (CYP4A11, Q02928); Aldo-keto reductase family 1 member C3 (AKR1C3, P42330); Leukotriene C4 synthase (LTC4S, Q16873); Glutathione peroxidase 1 (GPX1, P07203); Cytochrome P450 2U1 (CYP2U1, Q7Z449); Cytochrome P450 2E1 (CYP2E1, P05181); Cytochrome P450 2B6 (CYP2B6, P20813); Cytochrome P450 4F8 (CYP4F8, P98187); Cytochrome P450 2J2 (CYP2J2, P51589); Cytochrome P450 2C8 (CYP2C8, P10632); Prostaglandin-H2 D-isomerase (PTGDS, P41222); Thromboxane-A synthase (TBXAS1, P24557); Prostaglandin E synthase (PTGES, O14684); Carbonyl reductase [NADPH] 1 (CBR1, P16152); Cytosolic phospholipase A2 beta (PLA2G4B, P0C869); Prostacyclin synthase (PTGIS, Q16647); Bifunctional epoxide hydrolase 2 (EPHX2, P34913); Gamma-glutamyltranspeptidase 1 (GGT1, P19440); Leukotriene-B(4) omega-hydroxylase 2 (CYP4F3, Q08477); Leukotriene-B(4) omega-hydroxylase 1 (CYP4F2, P78329); Leukotriene A-4 hydrolase (LTA4H, P09960); Prostamide/prostaglandin F synthase (PRXL2B, Q8TBF2); Arachidonate 15-lipoxygenase (ALOX15, P16050); Arachidonate 12-lipoxygenase, 12S-type (ALOX12, P18054); Arachidonate 15-lipoxygenase B (ALOX15B, O15296); Prostaglandin G/H synthase 1 (PTGS1, P23219); Prostaglandin G/H synthase 2 (PTGS2, P35354); Arachidonate 5-lipoxygenase (ALOX5, P09917); Arachidonate 12-lipoxygenase, 12R-type (ALOX12B, O75342)

## Metabolites
11,12,15-THETA; 11,12-DiHETrE; 11,12-Epoxyeicosatrienoic acid; 11,14,15-THETA; 11-Dehydro-thromboxane B2; 11-Epi-PGF2a; 11H-14,15-EETA; 12(R)-HETE; 12(R)-HPETE; 12(S)-HETE; 12(S)-HPETE; 12-KETE; 12-Keto-leukotriene B4; 14,15-DiHETrE; 14,15-Epoxy-5,8,11-eicosatrienoic acid; 15(S)-HETE; 15(S)-HPETE; 15-Deoxy-d-12,14-PGJ2; 15H-11,12-EETA; 16(R)-HETE; 19(S)-HETE; 2,3-Dinor-8iso prostaglandin F1α; 2,3-Dinor-8iso prostaglandin F2α; 20-Carboxy-leukotriene B4; 20-Hydroxy-leukotriene B4; 20-Hydroxyeicosatetraenoic acid; 5,6-DHET; 5,6-Epoxy-8,11,14-eicosatrienoic acid; 5,6-Epoxytetraene; 5-HETE; 5-HPETE; 5-KETE; 6-Keto-prostaglandin F1a; 6-Ketoprostaglandin E1; 8(S)-HPETE; 8,9-DiHETrE; 8,9-Epoxyeicosatrienoic acid; 8-HETE; 8-Isoprostane; Arachidonic acid; Etoricoxib; Glutathione; L-Glutamic acid; Leukotriene A4; Leukotriene B4; Leukotriene C4; Leukotriene D4; LysoPC(14:0/0:0); NADP; NADPH; Oxidized glutathione; Oxygen; PC(14:0/20:4(5Z,8Z,11Z,14Z)); Prostaglandin A2; Prostaglandin B2; Prostaglandin D2; Prostaglandin E2; Prostaglandin F2a; Prostaglandin G2; Prostaglandin H2; Prostaglandin I2; Prostaglandin J2; Prostaglandin-c2; Thromboxane A2; Thromboxane B2; Water; δ-12-Prostaglandin J2

## References
PMID 11160644, PMID 19392653, PMID 8181472, PMID 8473346, PMID 1380156, PMID 10492403, PMID 10860554, PMID 10833273, PMID 3654641, PMID 2821541, PMID 7628486, PMID 8052639, PMID 7937884, PMID 8626689, PMID 2904146, PMID 2907498, PMID 2563599, PMID 10220143, PMID 12496980, PMID 3658677, PMID 8185632, PMID 11281454

Pathway: Etoricoxib Action Pathway (SMP0000695, PW000672)